Regulon: serC regulon
Species: Rhodobacter sphaeroides 2.4.1
Database: RegPrecise 3
Biological process: Serine biosynthesis
Regulator family: RF00517
Regulog: serC - Rhodobacterales
Regulator type: RNA regulatory element
Size: 2 genes in 1 operons
Method: comparative genomics reconstruction; positions are relative to the first gene's start codon

Regulated operons:
Operon serC-serA
  Element: AGCGGGACACCTCTC... at -47 (score 67.4)
  serC (RSP_1351): Phosphoserine aminotransferase (EC 2.6.1.52)
  serA (RSP_1352): D-3-phosphoglycerate dehydrogenase (EC 1.1.1.95)
